RXRB, retinoid X receptor, beta (Homo sapiens)
==============================================

Lipid-related gene in the LIPID MAPS Proteome Database (LMP000183). Gene ID 6257. UniProt P28702, Q5STP9, B7Z7J5.

Synonyms: DAUDI6; H-2RIIBP; NR2B2; RCoR-1
Map Location: 6p21.3
Summary: This gene encodes a member of the retinoid X receptor (RXR) family of nuclear receptors which are involved in mediating the effects of retinoic acid (RA). The encoded protein forms homodimers with the retinoic acid, thyroid hormone, and vitamin D receptors, increasing both DNA binding and transcriptional function on their respective response elements. This gene lies within the major histocompatibility complex (MHC) class II region on chromosome 6. Alternatively spliced transcript variants encoding multiple isoforms have been observed for this gene. [provided by RefSeq, Jul 2012]
Function: Receptor for retinoic acid. Retinoic acid receptors bind as heterodimers to their target response elements in response to their ligands, all-trans or 9-cis retinoic acid, and regulate gene expression in various biological processes. The RAR/RXR heterodimers bind to the retinoic acid response elements (RARE) composed of tandem 5'-AGGTCA-3' sites known as DR1-DR5 (By similarity). Specifically binds 9-cis retinoic acid (9C-RA).
Similarity: Belongs to the nuclear hormone receptor family. NR2 subfamily.
Similarity: Contains 1 nuclear receptor DNA-binding domain.
Subcellular Location: Nucleus.
Subunit: Homodimer (By similarity). Heterodimer with a RAR molecule. Binds DNA preferentially as a RAR/RXR heterodimer. {ECO
Tissue Specificity: Expressed in a variety of tumor cell lines.
KEGG pathways: Thyroid hormone signaling pathway
GO function: 9-cis retinoic acid receptor activity (TAS); ligand-activated sequence-specific DNA binding RNA polymerase II transcription factor activity (IDA); RNA polymerase II distal enhancer sequence-specific DNA binding (IEA); RNA polymerase II regulatory region sequence-specific DNA binding (IDA); RNA polymerase II transcription regulatory region sequence-specific DNA binding transcription factor activity involved in positive regulation of transcription (IDA); sequence-specific DNA binding transcription factor activity (NAS); steroid hormone receptor activity (IEA); transcription coactivator activity (TAS); zinc ion binding (IEA)
GO process: cardiac muscle cell proliferation (IEA); cellular response to retinoic acid (IEA); gene expression (TAS); in utero embryonic development (IEA); maternal placenta development (IEA); positive regulation of transcription from RNA polymerase II promoter (IDA); transcription initiation from RNA polymerase II promoter (TAS); ventricular cardiac muscle cell differentiation (IEA)
GO component: nucleoplasm (TAS); nucleus (IDA)
Domains: Nuclear hormone receptor, ligand-binding; Nuclear hormone receptor, ligand-binding, core; Retinoid X receptor/HNF4; Steroid hormone receptor; Zinc finger, NHR/GATA-type; Zinc finger, nuclear hormone receptor-type